# CD6\u2013SLP-76-Zap70 complex

Organism: Mus musculus
Source: CORUM
Cell line: Jurkat E6.1 T-cell line
Purification: coimmunoprecipitation
Reference: PMID 24584089

Subunits (3):
- Cd6 (CD6 antigen): T-cell differentiation antigen CD6
- Zap70 (zeta-chain (TCR) associated protein kinase): Tyrosine-protein kinase ZAP-70
- Lcp2 (lymphocyte cytosolic protein 2): Lymphocyte cytosolic protein 2

